KKQ8 (SGD:S000001651)
GO-CAM causal activity model. Organism: Saccharomyces cerevisiae S288C.

Annotated activities:
- KKQ8 has no recorded biological process [no data found: GO_REF:0000015]
Other statements:
- KKQ8 (located in cytoplasm) [high throughput direct assay: PMID 14562095]